Reaction catalysed:
- 11-oxo-beta-amyrin + 3 reduced [NADPH--hemoprotein reductase] + 3 O2 = glycyrrhetinate + 3 oxidized [NADPH--hemoprotein reductase] + 4 H2O + 4 H(+)
Rhea reactions: 11-oxo-beta-amyrin + 3 reduced [NADPH--hemoprotein reductase] + 3 O2 = glycyrrhetinate + 3 oxidized [NADPH--hemoprotein reductase] + 4 H2O + 4 H(+) (RHEA:35499)
Cofactors recorded on its proteins: heme (2)

Swiss-Prot proteins (2 in 2 organisms):
- Glycyrrhiza uralensis (Chinese licorice) (Glycyrrhiza shiheziensis): CYP72A154 (H1A988)
- Medicago truncatula (Barrel medic) (Medicago tribuloides): CYP72A63 (H1A981)

This is EC 1.14.14.115, 11-oxo-beta-amyrin 30-oxidase.
Other names: 11-oxo-beta-amyrin 30-monooxygenase; CYP72A; CYP72A154
Class: Oxidoreductases (EC 1.-.-.-) > Acting on paired donors, with incorporation or reduction of molecular oxygen. The oxygen incorporated need not be derived from O2 (EC 1.14.-.-) > With reduced flavin or flavoprotein as one donor, and incorporation of one atom of oxygen (EC 1.14.14.-)
Comments:
- A cytochrome P450 (heme-thiolate) protein.
- The enzyme from the plant Glycyrrhiza uralensis (licorice) is involved in the biosynthesis of the triterpenoid saponin glycyrrhizin.
- The enzyme from the plant Medicago truncatula can also hydroxylate beta-amyrin.
- Formerly EC 1.14.13.173.
